Text mining of the figure suggests these Homo sapiens genes: TNF, HMGB1, TLR4, TRADD, TRAF2, RIPK1, RIPK3, MLKL, CXCL1, IL33, IL1B, TLR3

Caption: Simplified scenario model of the necroptotic pathway. Necroptosis can be triggered by engagement of TNF to TNF receptor superfamily (e.g., TNFR1), Toll-like receptors (e.g., TLR3 and TLR4), or the DNA receptor DAI. In TNF-induced necroptosis, TNF binds to the TNF receptors and engages a complex formation, which includes TRAF2, cIAP, and RIPK1. RIPK1 recruits and activates RIPK3 that oligomerizes resulting in the formation of the necrosome. RIPK3 phosphorylates MLKL which functions as a necroptosis inducer by causing plasma membrane rupture. The concise mechanisms of plasma membrane rupture have yet to be defined. In parallel, phosphorylated MLKL translocates to the nucleus and results in transcription of CXCL1, IL-33, and IL-1β which are actively secreted. Engagement of the necrosome can also be a consequence of TLR signalling through TRIF/RIPK3 or DAI signalling through DAI/RIPK3. cIAPs cellular inhibitor of apoptosis protein, DAI DNA-dependent activator of IFN regulatory factors, dsRNA double-stranded RNA, HMGB1 high mobility group box 1, IL interleukin, MLKL mixed lineage kinase domain-like protein, RIPK1/3 receptor-interacting serine/threonine-protein kinase 1/3, TLR Toll-like receptor, TNF tumor necrosis factor, TNFR1 tumor necrosis factor receptor 1, TRADD tumor necrosis factor receptor type 1-associated death domain, TRAF2 tumor necrosis factor-receptor-associated factor 2, TRIF Toll/IL-1(TIR) domain-containing adaptor-inducing interferon-β. Sources: Refs. [, , –]
Paper: Regulated Cell Death. Walter Gottlieb Land. Damage-Associated Molecular Patterns in Human Diseases. 2018 Mar 28 :427-466. PMC7123501, F4
Pathway figure: Simplified scenario model of the necroptotic pathway
